Pramel13, Mageb4 mouse PMID:37451217
GO-CAM causal activity model. Organism: Mus musculus.
Gene products: Mageb4, Pramel13

Activities:
1. protein binding, enabled by Mageb4 [physical interaction: PMID 37451217]

2. protein binding, enabled by Pramel13 [physical interaction: PMID 37451217]